Organism: Homo sapiens
Category: Metabolite Pathway / Drug Action

## Summary
Timolol is a non-selective beta-adrenergic blocker used in the treatment of elevated intraocular pressure in ocular hypertension or open angle glaucoma. Timolol competes with adrenergic neurotransmitters for binding to beta(1)-adrenergic receptors in the heart and the beta(2)-receptors in the vascular and bronchial smooth muscle. This leads to diminished actions of catecholamines, which normally bind to adrenergic receptors and exert sympathetic effects leading to an increase in blood pressure and heart rate. Beta(1)-receptor blockade by timolol leads to a decrease in both heart rate and cardiac output during rest and exercise, and a decrease in both systolic and diastolic blood pressure. In addition to this, a reduction in reflex orthostatic hypotension may also occur. Timolol, when administered by the ophthalmic route, rapidly reduces intraocular pressure. When administered in the tablet form, it reduces blood pressure, heart rate, and cardiac output, and decreases sympathetic activity. It can be found under the brand names Azarga, Betimol, Combigan, Cosopt, Duotrav, Istalol, Timoptic, and Xalacom. Some side effects of using Timolol may include eye pain, swollen eyelids, and dry mouth.

## Proteins
Tropomyosin alpha-1 chain (TPM1, P09493); Tropomyosin beta chain (TPM2, P07951); Beta-1 adrenergic receptor (ADRB1, P08588); Ryanodine receptor 2 (RYR2, Q92736); cAMP-dependent protein kinase type I-alpha regulatory subunit (PRKAR1A, P10644); Sodium/calcium exchanger 1 (SLC8A1, P32418); Sarcoplasmic/endoplasmic reticulum calcium ATPase 2 (ATP2A2, P16615); cAMP-dependent protein kinase catalytic subunit alpha (PRKACA, P17612)

## Compounds and other labels in the diagram
Activation; Adenosine diphosphate; Adenosine triphosphate; Calcium; Epinephrine; Phosphate; Propranolol; Sodium; Timolol; Troponin; Water

## References
PMID 29126136, PMID 31424760, PMID 10441323, PMID 10441324, PMID 2844796, PMID 1374913, PMID 11241183, PMID 14702039, PMID 15046072, PMID 8809036, PMID 11159936, PMID 12891677, PMID 15048902, PMID 27729216

Pathway: Timolol B1-Adrenergic Cardiac Muscle Relaxation Action Pathway (SMP0126503, PW128102)